PIDD1 (leucine-rich repeats and death domain containing)
Signalling relations curated in SPIKE. Organism: Homo sapiens.

Member of: PIDDosome (complex); DNA-PK-PIDDosome (complex)
Upstream: TP53 activates (+) PIDD1 by transcription regulation. Automated transfer [Lin 2000, PMID 10973264]
Downstream: PIDD1 activates (+) CASP2 by physical interaction [Tinel 2004, PMID 15073321]
Downstream: PIDD1 activates (+) IKBKG by physical interaction [Janssens 2005, PMID 16360037]
Downstream: PIDD1 regulates (effect not stated) FADD by physical interaction [Telliez 2000, PMID 10825539]
Downstream: PIDD1 regulates (effect not stated) MADD by physical interaction [Telliez 2000, PMID 10825539]
Downstream: PIDD1 activates (+) PRKDC by physical interaction [Shi 2009, PMID 19203584]
Downstream: PIDD1 activates (+) RIPK1 by physical interaction [Janssens 2005, PMID 16360037]
Downstream: PIDD1 activates (+) CRADD by physical interaction [Tinel 2004, PMID 15073321]
Interacts with: MADD (IP) [PMID 10825539]; PRKDC (IP) [PMID 19203584]; RIPK1 (IP) [PMID 16360037, 17159900]; CCDC85B (Y2H) [PMID 16189514]; FADD (IP) [PMID 10825539, 16189514]; EFEMP2 (IP) [PMID 16189514, 16713569]; PIDD1 (IP) [PMID 17159900]; PIDD1 (IP) [PMID 17159900]; CRADD (IP) [PMID 15073321, 16189514, 17159900]; CASP2 (IP) [PMID 16189514, 16652156]; MDFI (IP) [PMID 16189514, 16713569]